Tk1 (MGI:MGI:98763)
GO-CAM causal activity model. Organism: Mus musculus.

Annotated activities:
- Tk1 has thymidine kinase activity [PMID 204065]